RHEA:45576: ethylmalonyl-CoA mutase

Enzyme classification: EC 5.4.99.63, ethylmalonyl-CoA mutase
Equation: (2R)-ethylmalonyl-CoA = (2S)-methylsuccinyl-CoA
Left side:
- (2R)-ethylmalonyl-CoA [(R)-ethylmalonyl-CoA(5−)]: CHEBI:85316; formula C26H37N7O19P3S, charge -5; SMILES CC[C@H](C(=O)[O-])C(=O)SCCNC(=O)CCNC(=O)[C@H](O)C(C)(C)COP(=O)([O-])OP(=O)([O-])OC[C@H]1O[C@@H](n2cnc3c(N)ncnc32)[C@H](O)[C@@H]1OP(=O)([O-])[O-]
Right side:
- (2S)-methylsuccinyl-CoA [(2S)-methylsuccinyl-CoA(5−)]: CHEBI:84866; formula C26H37N7O19P3S, charge -5; SMILES C[C@@H](CC(=O)[O-])C(=O)SCCNC(=O)CCNC(=O)[C@H](O)C(C)(C)COP(=O)([O-])OP(=O)([O-])OC[C@H]1O[C@@H](n2cnc3c(N)ncnc32)[C@H](O)[C@@H]1OP(=O)([O-])[O-]
Reaction SMILES (left to right): CC[C@H](C(=O)[O-])C(=O)SCCNC(=O)CCNC(=O)[C@H](O)C(C)(C)COP(=O)([O-])OP(=O)([O-])OC[C@H]1O[C@@H](N2C=NC3=C2N=CN=C3N)[C@H](O)[C@@H]1OP(=O)([O-])[O-]>>C[C@@H](CC(=O)[O-])C(=O)SCCNC(=O)CCNC(=O)[C@H](O)C(C)(C)COP(=O)([O-])OP(=O)([O-])OC[C@H]1O[C@@H](N2C=NC3=C2N=CN=C3N)[C@H](O)[C@@H]1OP(=O)([O-])[O-]
Status: approved, chemically balanced.
Cross-references: MetaCyc RXN-8958; KEGG R09292

Enzymes curated in Swiss-Prot (2 proteins, 2 organisms):
- Cereibacter sphaeroides (strain ATCC 17023 / DSM 158 / JCM 6121 / CCUG 31486 / LMG 2827 / NBRC 12203 / NCIMB 8253 / ATH 2.4.1.) (Rhodobacter sphaeroides): ecm, Ethylmalonyl-CoA mutase (Q3IZ90; physiological direction left-to-right; experimental; PMID:18819910)
- Methylorubrum extorquens (strain ATCC 14718 / DSM 1338 / JCM 2805 / NCIMB 9133 / AM1) (Methylobacterium extorquens): ecm, Ethylmalonyl-CoA mutase (Q49115; physiological direction left-to-right; experimental; PMID:25448820)

Literature: PMID:18819910
